ER stress preferentially activates autophagy in neuronal cells
Endoplasmic reticulum stress activates autophagy but not the proteasome in neuronal cells: implications for Alzheimer's disease. D A T Nijholt, et al. Cell Death Differ. 2011 Jun;18(6):1071-1081. PMC3131935, F8

ER stress preferentially activates autophagy in neuronal cells. (a) Diagram showing the pathways investigated in this study by which ER stress may increase the proteolytic capacity of neuronal cells. ER stress could enhance proteolytic degradation by the proteasome by influencing the subunit composition via activation of the EOR. Alternatively, the UPR can be employed to enhance the expression levels of the constitutive subunits. In addition, regulation of the localization or activity of the proteasome may occur. In addition, the UPR may result in activation of autophagy. (b) Our data show that a disturbance of ER homeostasis resulting in activation of the UPR will activate the autophagy pathway. This can be due to a decreased capability to export misfolded proteins from the ER lumen under these conditions or may relate to the inability of the proteasome to degrade aggregated proteins. In AD neurons, decreased proteasomal degradation as well as a disruption in the autophagosomal/lysosomal system may eventually lead to neurodegeneration
